# CD44
Organism: Homo sapiens
Identifier: P16070
Protein name: CD44 antigen

Regulation collected from pathway and interaction resources:
1. SPP1 (Osteopontin) activates CD44 [CellChatDB, CellTalkDB, Fantom5, HPMR, HPRD, ICELLNET, Lit-BM-17, Ramilowski2015, SPIKE, STRING, Wang, connectomeDB2020, iTALK; PMID 21907263, 10657301, 12377945, 8560266, 12, 20146103, 20549562, 16713569]
2. CAMK2A (Calcium/calmodulin-dependent protein kinase type II subunit alpha) activates CD44 [Cui2007, HPRD, PhosphoSite, SIGNOR, Wang, iPTMnet, phosphoELM; PMID 11463356, 12032545, 1281449, 16785995, 19582779, 22865879, 9580567]
3. LGALS9 (Galectin-9) acts on CD44 [CellChatDB, CellTalkDB, Cellinker, HINT, InnateDB, connectomeDB2020; PMID 25065622, 32103204, 20206131, 33961781]
4. MMP9 (Matrix metalloproteinase-9) acts on CD44 [CellTalkDB, Cellinker, Fantom5, HPRD, Ramilowski2015, SPIKE, STRING, connectomeDB2020, iTALK; PMID 10652271, 17912438, 18, 16189514]
5. SRGN (Serglycin) acts on CD44 [Cellinker, HPRD, SPIKE; PMID 27819672, 29588174, 9334256, 16713569]
6. ADAM10 (Disintegrin and metalloproteinase domain-containing protein 10) activates CD44 [CellTalkDB, SIGNOR; PMID 18971959, 26284334]
7. COL14A1 (Collagen alpha-1(XIV) chain) acts on CD44 [CellTalkDB, Cellinker, Fantom5, HPRD, Ramilowski2015, SPIKE, connectomeDB2020, iTALK; PMID 8986622, 16189514]
8. COL1A1 (Collagen alpha-1(I) chain) activates CD44 [CellChatDB, CellTalkDB, Cellinker, Fantom5, HPRD, KEGG, Ramilowski2015, SPIKE, Wang, connectomeDB2020, iTALK; PMID 1730778, 16189514]
9. EGFR (Epidermal growth factor receptor) acts on CD44 [BioGRID, HPRD, PhosphoPoint; PMID 23265944, 12093135]
10. FYN (Tyrosine-protein kinase Fyn) acts on CD44 [HPRD, PhosphoPoint, SPIKE; PMID 9573028, 16713569]
11. HBEGF (Proheparin-binding EGF-like growth factor) acts on CD44 [BioGRID, CellTalkDB, Cellinker, Fantom5, HINT, HPRD, Ramilowski2015, connectomeDB2020, iTALK; PMID 7532176, 33961781]
12. HGF (Hepatocyte growth factor) acts on CD44 [CellTalkDB, Cellinker, Fantom5, Ramilowski2015, STRING, connectomeDB2020, iTALK; PMID 10037743, 26181364]
13. LCK (Tyrosine-protein kinase Lck) acts on CD44 [HPRD, PhosphoPoint, SPIKE; PMID 8576267, 16189514]
14. MMP14 (Matrix metalloproteinase-14) activates CD44 [Cellinker, NetPath, Wang; PMID 11381077, 21385940]
15. MMP7 (Matrilysin) acts on CD44 [CellTalkDB, Cellinker, Fantom5, HPRD, Ramilowski2015, SPIKE, STRING, connectomeDB2020, iTALK; PMID 11825873, 16189514]
16. SELE (E-selectin) acts on CD44 [CellChatDB, CellPhoneDB, HPRD, connectomeDB2020; PMID 26124272, 11402070]
17. VCAN (Versican core protein) acts on CD44 [BioGRID, CellTalkDB, Cellinker, Fantom5, HINT, HPRD, ICELLNET, InnateDB, Ramilowski2015, STRING, connectomeDB2020, iTALK; PMID 10950950, 33961781]
18. ATR (Serine/threonine-protein kinase ATR) acts on CD44 [SPIKE; PMID 18077418]
19. COL1A2 (Collagen alpha-2(I) chain) activates CD44 [CellChatDB, CellTalkDB, Cellinker, Fantom5, HPRD, Ramilowski2015, Wang, connectomeDB2020, iTALK; PMID 1730778]
20. CSK (Tyrosine-protein kinase CSK) acts on CD44 [HPRD, PhosphoPoint; PMID 11084024]
21. ERBB4 (Receptor tyrosine-protein kinase erbB-4) acts on CD44 [HPRD, PhosphoPoint; PMID 11825873]
22. FGF1 (Fibroblast growth factor 1) acts on CD44 [CellTalkDB, Fantom5, STRING, connectomeDB2020, iTALK; PMID 29812912]
23. FGF2 (Fibroblast growth factor 2) acts on CD44 [CellTalkDB, Cellinker, Fantom5, HPRD, Ramilowski2015, connectomeDB2020, iTALK; PMID 7532176]
24. FN1 (Fibronectin) activates CD44 [CellChatDB, CellTalkDB, Cellinker, Fantom5, KEGG, Ramilowski2015, STRING, Wang, connectomeDB2020, iTALK; PMID 1730778]
25. HAS1 (Hyaluronan synthase 1) acts on CD44 [Cellinker; PMID 27746219]
26. HAS2 (Hyaluronan synthase 2) activates CD44 [CellTalkDB, Fantom5, HPMR, Ramilowski2015, STRING, Wang, connectomeDB2020, iTALK; PMID 1694723]
27. KDR (Vascular endothelial growth factor receptor 2) acts on CD44 [Cellinker; PMID 26181364]
28. LPL (Lipoprotein lipase) acts on CD44 [CellTalkDB, Fantom5, STRING, iTALK; PMID 32196115]
29. MADCAM1 (Mucosal addressin cell adhesion molecule 1) acts on CD44 [CellTalkDB, Fantom5, HPRD, Ramilowski2015, connectomeDB2020, iTALK; PMID 2474557]
30. MET (Hepatocyte growth factor receptor) acts on CD44 [Cellinker; PMID 28536399]
31. MIF (Macrophage migration inhibitory factor) acts on CD44 [CellTalkDB; PMID 30682543]
32. MMP1 (Interstitial collagenase) acts on CD44 [CellTalkDB, Fantom5, HPRD, Ramilowski2015, iTALK; PMID 11381077]
33. MYC (Myc proto-oncogene protein) inhibits CD44 [SPIKE; PMID 17093053]
34. PKM (Pyruvate kinase PKM) acts on CD44 [CellTalkDB, Fantom5, STRING, iTALK; PMID 32196115]
35. PKN1 (Serine/threonine-protein kinase N1) acts on CD44 [HPRD, PhosphoPoint; PMID 15123640]
36. PRG4 (Proteoglycan 4) activates CD44 [CellTalkDB, KEGG; PMID 30157934]
37. PRKACA (cAMP-dependent protein kinase catalytic subunit alpha) activates CD44 [HPRD, PhosphoSite, SIGNOR, iPTMnet, phosphoELM; PMID 16785995]
38. PRKCA (Protein kinase C alpha type) acts on CD44 [HPRD, PhosphoNetworks, PhosphoSite, iPTMnet, phosphoELM; PMID 12032545]
39. PSEN1 (Presenilin-1) acts on CD44 [CellTalkDB, Fantom5, STRING, iTALK; PMID 32196115]
40. SIGLEC15 (Sialic acid-binding Ig-like lectin 15) acts on CD44 [CellPhoneDB, ICELLNET; PMID 34328657]
41. TGFBR1 (TGF-beta receptor type-1) activates CD44 [BioGRID, Cui2007, HPRD, NetPath, PhosphoPoint, Wang; PMID 12145287]
42. TGFBR2 (TGF-beta receptor type-2) acts on CD44 [HPRD, PhosphoPoint; PMID 12145287]
43. TIMP2 (Metalloproteinase inhibitor 2) acts on CD44 [CellTalkDB; PMID 14871815]
44. TIMP3 (Metalloproteinase inhibitor 3) acts on CD44 [CellTalkDB; PMID 14871815]
45. VEGFA (Vascular endothelial growth factor A, long form) acts on CD44 [Cellinker; PMID 26181364]
46. VIM (Vimentin) acts on CD44 [CellTalkDB, Fantom5, Ramilowski2015, connectomeDB2020, iTALK, talklr; PMID 22216242]
47. Signalling regulators without a cited paper, each activates CD44: CGA, SEPTIN9 [KEGG]; COL11A1, COL11A2, COL3A1, COL5A1, COL5A2, COL5A3, LAMB4, TIMP1, TNF [Wang]; COL2A1, COL4A1, COL4A2, COL4A4, COL4A6, COL6A1, COL6A2, COL6A3, COL6A6, LAMA1, LAMA2, LAMA3, LAMA4, LAMA5, LAMB1, LAMB2, LAMB3, LAMC1, LAMC2 [CellChatDB, Wang]; LAMC3 [CellChatDB, KEGG, Wang]
48. Signalling regulators without a cited paper, each acts on CD44: COL4A3, COL4A5, COL6A5, COL9A1, COL9A2, COL9A3 [CellChatDB]; PRKCB, PRKCD, PRKCE, PRKCG [phosphoELM]; TYROBP [CellPhoneDB]
49. SP1 (Transcription factor Sp1) induces transcription of CD44 [ExTRI, ReMap, RegNetwork, TRED, TRRUST, DoRothEA confidence A; PMID 10976926, 11316768, 12091390, 12943729, 12972613, 15111490, 16943418, 18372343, 18596044, 21193408]
50. EGR1 (Early growth response protein 1) induces transcription of CD44 [ExTRI, PAZAR, RegNetwork, TFactS, TRED, DoRothEA confidence A; PMID 12670907, 15155664, 15923644, 20357818, 8628295, 8666932, 8773576]
51. CTNNB1 (Catenin beta-1) induces transcription of CD44 [TFactS, TRRUST; PMID 10027409, 12782598, 17724465, 18483247]
52. FOSB+JUN complex induces transcription of CD44 [ExTRI, GEREDB, NTNU.Curated; PMID 10657993, 15923644, 16670309]
53. FOSB+JUNB complex induces transcription of CD44 [ExTRI, GEREDB, NTNU.Curated; PMID 10657993, 15923644, 16670309]
54. FOSB+JUND complex induces transcription of CD44 [ExTRI, GEREDB, NTNU.Curated; PMID 10657993, 15923644, 16670309]
55. FOSL1+JUN complex induces transcription of CD44 [ExTRI, GEREDB, NTNU.Curated; PMID 10657993, 15923644, 16670309]
56. FOSL1+JUNB complex induces transcription of CD44 [ExTRI, GEREDB, NTNU.Curated; PMID 10657993, 15923644, 16670309]
57. FOSL1+JUND complex induces transcription of CD44 [ExTRI, GEREDB, NTNU.Curated; PMID 10657993, 15923644, 16670309]
58. FOSL2+JUN complex induces transcription of CD44 [ExTRI, GEREDB, NTNU.Curated; PMID 10657993, 15923644, 16670309]
59. FOSL2+JUNB complex induces transcription of CD44 [ExTRI, GEREDB, NTNU.Curated; PMID 10657993, 15923644, 16670309]
60. FOSL2+JUND complex induces transcription of CD44 [ExTRI, GEREDB, NTNU.Curated; PMID 10657993, 15923644, 16670309]
61. FOS+JUN complex induces transcription of CD44 [ExTRI, GEREDB, NTNU.Curated; PMID 10657993, 15923644, 16670309]
62. FOS+JUNB complex induces transcription of CD44 [ExTRI, GEREDB, NTNU.Curated; PMID 10657993, 15923644, 16670309]
63. FOS+JUND complex induces transcription of CD44 [ExTRI, GEREDB, NTNU.Curated; PMID 10657993, 15923644, 16670309]
64. JUN complex induces transcription of CD44 [ExTRI, GEREDB, NTNU.Curated; PMID 10657993, 15923644, 16670309]
65. JUNB complex induces transcription of CD44 [ExTRI, GEREDB, NTNU.Curated; PMID 10657993, 15923644, 16670309]
66. JUNB+JUND complex induces transcription of CD44 [ExTRI, GEREDB, NTNU.Curated; PMID 10657993, 15923644, 16670309]
67. JUND complex induces transcription of CD44 [ExTRI, GEREDB, NTNU.Curated; PMID 10657993, 15923644, 16670309]
68. JUN+JUNB complex induces transcription of CD44 [ExTRI, GEREDB, NTNU.Curated; PMID 10657993, 15923644, 16670309]
69. JUN+JUND complex induces transcription of CD44 [ExTRI, GEREDB, NTNU.Curated; PMID 10657993, 15923644, 16670309]
70. TCF7L2 (Transcription factor 7-like 2) induces transcription of CD44 [ReMap, TFactS, DoRothEA confidence A; PMID 10027409, 12782598, 18483247]
71. HMGA1 (High mobility group protein HMG-I/HMG-Y) induces transcription of CD44 [ExTRI, GEREDB, NTNU.Curated, TRRUST, DoRothEA confidence D; PMID 10657993, 15901130]
72. NOTCH1 (Neurogenic locus notch homolog protein 1) induces transcription of CD44 [GOA, SIGNOR; PMID 10933396, 15107403]
73. SATB2 (DNA-binding protein SATB2) induces transcription of CD44 [Pavlidis2021; PMID 27784965, 28167342]
74. SMARCA1 (SWI/SNF-related matrix-associated actin-dependent regulator of chromatin subfamily A member 1) represses transcription of CD44 [ExTRI, TRRUST; PMID 11850839, 14604992]
75. AR (Androgen receptor) regulates transcription of CD44 [HTRIdb; PMID 20610535]
76. ETS1 (Protein C-ets-1) induces transcription of CD44 [ExTRI, NTNU.Curated, PAZAR, DoRothEA confidence D; PMID 24064218]
77. FOS (Protein c-Fos) induces transcription of CD44 [ExTRI, NTNU.Curated, PAZAR, ReMap, DoRothEA confidence B; PMID 10657993]
78. FOXP3 (Forkhead box protein P3) regulates transcription of CD44 [HTRIdb; PMID 20554955]
79. HDAC1 (Histone deacetylase 1) represses transcription of CD44 [TRRUST; PMID 18372343]
80. IKBKB (Inhibitor of nuclear factor kappa-B kinase subunit beta) represses transcription of CD44 [TRRUST; PMID 18600306]
81. JUN (Transcription factor Jun) induces transcription of CD44 [ExTRI, GEREDB, KEGG, NTNU.Curated, RegNetwork, TRED, DoRothEA confidence A; PMID 10657993]
82. KLF17 (Krueppel-like factor 17) represses transcription of CD44 [ExTRI, NTNU.Curated; PMID 25111898]
83. MYCN (N-myc proto-oncogene protein) induces transcription of CD44 [GEREDB, TRRUST, DoRothEA confidence D; PMID 19885598]
84. NFKB2 (Nuclear factor NF-kappa-B p100 subunit) induces transcription of CD44 [ExTRI, KEGG, ReMap, DoRothEA confidence B; PMID 20357818]
85. PBX1 (Pre-B-cell leukemia transcription factor 1) induces transcription of CD44 [Pavlidis2021; PMID 28257976]
86. RELA (Transcription factor p65) induces transcription of CD44 [ExTRI, KEGG, ReMap, DoRothEA confidence B; PMID 19003818]
87. SMARCA4 (SWI/SNF-related matrix-associated actin-dependent regulator of chromatin subfamily A member 4) represses transcription of CD44 [TRRUST; PMID 14604992]
88. SMARCB1 (SWI/SNF-related matrix-associated actin-dependent regulator of chromatin subfamily B member 1) represses transcription of CD44 [TRRUST; PMID 14604992]
89. SNAI2 (Zinc finger protein SNAI2) induces transcription of CD44 [SIGNOR, TRRUST, DoRothEA confidence D; PMID 20509143]
90. TCF4 (Transcription factor 4) induces transcription of CD44 [ReMap, TRRUST, DoRothEA confidence B; PMID 16311123]
91. TFAP4 (Transcription factor AP-4) induces transcription of CD44 [ExTRI, NTNU.Curated; PMID 23752226]
92. TWIST1 (Twist-related protein 1) induces transcription of CD44 [SIGNOR, TRRUST, DoRothEA confidence D; PMID 17487558]
93. TWIST2 (Twist-related protein 2) induces transcription of CD44 [SIGNOR, TRRUST, DoRothEA confidence D; PMID 17487558]
94. YBX1 (Y-box-binding protein 1) regulates transcription of CD44 [PAZAR; PMID 20332234]
95. ZMYND8 (MYND-type zinc finger-containing chromatin reader ZMYND8) represses transcription of CD44 [SIGNOR; PMID 27477906]
96. Transcription factors without a cited paper, each regulates transcription of CD44: NFKB1 [ARACNe-GTEx, ENCODE-distal, KEGG, ReMap, DoRothEA confidence B]; RELB [ARACNe-GTEx, KEGG, ReMap, DoRothEA confidence B]; STAT1 [KEGG, PAZAR, ReMap, DoRothEA confidence B]
97. hsa-miR-34a targets the mRNA of CD44 [miRTarBase, miRecords; PMID 21240262, 24423412, 25551284, 25572695, 26231042, 27497057]
98. hsa-miR-143 targets the mRNA of CD44 [miRTarBase; PMID 23128394, 26722463, 27121210]
99. hsa-miR-199a* targets the mRNA of CD44 [miRTarBase; PMID 21055388, 26079799, 27447749]
100. hsa-miR-373-3p targets the mRNA of CD44 [miR2Disease, miRTarBase, miRecords; PMID 18193036, 19158933, 27512943]
101. hsa-miR-520c-3p targets the mRNA of CD44 [miR2Disease, miRTarBase; PMID 18193036, 19158933, 28161058]
102. hsa-miR-145 targets the mRNA of CD44 [miRTarBase; PMID 23128394, 28428713]
103. hsa-miR-328-3p targets the mRNA of CD44 [miRTarBase, miRecords; PMID 18560585, 24318997]
104. hsa-miR-138-5p targets the mRNA of CD44 [miRTarBase; PMID 33911148]
105. hsa-miR-193b-5p targets the mRNA of CD44 [miRTarBase; PMID 31892992]
106. hsa-miR-199a-5p targets the mRNA of CD44 [miRTarBase; PMID 22498306]
107. hsa-miR-200c targets the mRNA of CD44 [miRTarBase; PMID 36995683]
108. hsa-miR-216a-5p targets the mRNA of CD44 [miRTarBase; PMID 21149267]
109. hsa-miR-27b targets the mRNA of CD44 [miRTarBase; PMID 33291443]
110. hsa-miR-302a-3p targets the mRNA of CD44 [miRTarBase; PMID 31754405]
111. hsa-miR-328-5p targets the mRNA of CD44 [miRecords; PMID 18560585]
112. hsa-miR-330 targets the mRNA of CD44 [miRTarBase; PMID 21149267]
113. hsa-miR-4287 targets the mRNA of CD44 [miRTarBase; PMID 34055487]
114. hsa-miR-608 targets the mRNA of CD44 [miRTarBase; PMID 21149267]
115. Small molecules without a cited paper, each acts on CD44: 148124 [CancerDrugsDB]
116. Phosphorylation at Ser291 by PRKCA [KEA, phosphoELM; PMID 12032545]; PRKCB [phosphoELM]; PRKCG [phosphoELM]; PRKCD [phosphoELM]; PRKCE [phosphoELM]
117. Phosphorylation at Ser423 by PRKCA [KEA; PMID 12032545]
118. Phosphorylation at Ser629 by PRKCA [KEA; PMID 12032545]
119. Phosphorylation at Ser672 by PRKCA [HPRD, KEA, PhosphoNetworks, PhosphoSite, phosphoELM; PMID 12032545]
120. Phosphorylation at Ser697 by PRKACA [HPRD, PhosphoSite, SIGNOR, phosphoELM; PMID 16785995]
121. Phosphorylation at Ser706 by CAMK2A [HPRD, PhosphoSite, SIGNOR, phosphoELM; PMID 11463356, 9580567]
122. Binding partners, no direction known: ANK1 [HPRD, KEGG; PMID 15051494, 7505012]; CD4 [HPRD, SPIKE; PMID 7539755, 16189514]; CD44 [DIP, HINT, HPRD, NetPath; PMID 11994155, 14992719, 25195884, 11825873, 12145287]; CD74 [HINT, HPRD; PMID 27872288, 29190904, 8343954]; ERBB2 [HINT, KEGG; PMID 17092940]; ERBIN [Cui2007, Wang]; EZR [HINT, HPRD, SPIKE; PMID 12032545, 20711218, 12370738, 16189514]; IGFBP3 [HINT, HPRD; PMID 12127836, 30184438]; NF2 [HINT, HPRD, SPIKE; PMID 19351837, 12356905, 16189514]; SKP1 [Cui2007, Wang]

Intercellular roles and location: adhesion, cell adhesion, cell surface, cell surface ligand, extracellular, intracellular, matrix adhesion, plasma membrane, plasma membrane transmembrane, receptor, secreted, transmembrane, transmembrane predicted
NetPath pathways: Leptin; Transforming growth factor beta (TGF-beta) receptor